A tailoring enzyme of natural product biosynthesis.

Previously referenced retired MIBiG entry BGC0001487.

Reaction 1: other. Cleaves off CoA from 2-hydroxycyclohepta-1,4,6-triene-1-carboxyl-CoA
  CC(C)(COP(=O)(O)OP(=O)(O)OC[C@H]1O[C@@H](n2cnc3c(N)ncnc32)[C@H](O)[C@@H]1OP(=O)(O)O)[C@@H](O)C(=O)NCCC(=O)NCCSSC(=O)C1=C(O)CC=CC=C1 => O=C(O)C1=C(O)CC=CC=C1
  reaction SMARTS: [#6:1][C:2]([#6:3])([#6:4]-[#8:5][P:6]([#8:7])(=[O:8])[#8:9][P:10]([#8:11])(=[O:12])[#8:13]-[#6:14]-[#6@H:15]-1-[#8:16]-[#6@H:17](-[#6@H:18](-[#8:19])-[#6@@H:20]-1-[#8:21][P:22]([#8:23])([#8:24])=[O:25])-[n:26]1[c:27][n:28][c:29]2[c:30](-[#7:31])[n:32][c:33][n:34][c:35]12)[#6@@H:36](-[#8:37])-[#6:38](=[O:39])-[#7:40]-[#6:41]-[#6:42]-[#6:43](=[O:44])-[#7:45]-[#6:46]-[#6:47]-[#16:48]-[#16:49]-[#6:50](=[O:51])-[#6:52]-1=[#6:53](-[#8:54])-[#6:55]-[#6:56]=[#6:57]-[#6:58]=[#6:59]-1>>[#8:1]-[#6:2](=[O:3])-[#6:4]-1=[#6:5](-[#8:6])-[#6:7]-[#6:8]=[#6:9]-[#6:10]=[#6:11]-1
  evidence: In vitro assay; doi:10.1039/D4SC01715C

References: doi:10.1039/D4SC01715C

The enzyme is TrlF, Decarboxylase/Hydrolase (MITE MITE0000103; uniprot A0A2S1JZI6, genpept AWF83810.1).